Type: protein
Organism: Homo sapiens

Curated causal relations that act on it:
- Kindlin (protein family: FERMT3, FERMT2, FERMT1) up-regulates the activity of [this protein] by binding.
  Evidence (PMID 29544897; Homo sapiens): Kindlins bind with β-integrin cytoplasmic tails and execute broad biological functions including directed cell migration, proliferation, differentiation and survival.
- TLN1 (Talin-1) up-regulates the activity of [this protein] by binding.
  Evidence (PMID 19118207; Mus musculus, blood platelet): Over the past 10 years, the binding of talin to the cytoplasmic tail of integrin-β subunits has been established to have a key role in integrin activation. Binding of the phosphotyrosinebinding (PTB)-domain-like subdomain of the protein 4.1, ezrin, radixin, moesin (FERM) domain of talin to the conserved WxxxNP(I/L)Y motif of the β-integrin tail permits additional weaker interactions between talin and the membrane-proximal region of the tail that trigger integrin activation, probably through the disruption of inhibitory interactions between α- and β-subunit cytoplasmic tails.
- DOK1 (Docking protein 1) down-regulates the activity of [this protein] by binding.
  Evidence (PMID 19118207; Homo sapiens): Integrins also bind to many PTBdomain-containing proteins (Calderwood et al., 2003) – including Dok1 and integrincytoplasmic-domain-associated protein 1 (ICAP1) – and these can compete with talin for binding to integrin and so can impair activation
- ITGB1BP1 (Integrin beta-1-binding protein 1) down-regulates the activity of [this protein] by binding.
  Evidence (PMID 19118207; Homo sapiens): Integrins also bind to many PTBdomain-containing proteins (Calderwood et al., 2003) – including Dok1 and integrincytoplasmic-domain-associated protein 1 (ICAP1) – and these can compete with talin for binding to integrin and so can impair activation

Regulated entity: ITGB8
Identifier: P26012
Protein name: Integrin beta-8